MNXR179823: R_R05916_c

Reaction: UDP + (GlcNAc)1(Ino-P)1 = UDP-N-acetyl-alpha-D-glucosamine + Phosphatidylinositol
Not balanced or not checked.
Compounds:
- UDP (MNXM1102128; chebi:58223), C9H11N2O12P2, charge -3, SMILES O=C1C=CN([C@@H]2O[C@H](COP(=O)([O-])OP(=O)([O-])[O-])[C@@H](O)[C@H]2O)C(=O)N1
- (GlcNAc)1(Ino-P)1 (MNXM174066; seedM:cpd21597)
- UDP-N-acetyl-alpha-D-glucosamine (MNXM1104529; chebi:57705), C17H25N3O17P2, charge -2, SMILES CC(=O)N[C@H]1[C@@H](OP(=O)([O-])OP(=O)([O-])OC[C@H]2O[C@@H](N3C=CC(=O)NC3=O)[C@H](O)[C@@H]2O)O[C@H](CO)[C@@H](O)[C@@H]1O
- Phosphatidylinositol (MNXM730331; seedM:cpd11715), C11H16O13P*2, charge -1, SMILES [*]C(=O)OC[C@@H](COP(=O)([O-])O[C@@H]1[C@H](O)[C@H](O)[C@@H](O)[C@H](O)[C@H]1O)OC([*])=O

The same reaction in each source database:
- ModelSEED rxn31479 (R_R05916_c): UDP-N-acetylglucosamine + Phosphatidylinositol = UDP + (GlcNAc)1(Ino-P)1
